CDK5RAP2 (Homo sapiens): relations recorded in Comparative Toxicogenomics Database
This database curates links between chemicals and genes. Its gene-to-gene pairs are inferred by rule, often only because both genes are linked to the same chemical, so the cited papers may not show a direct effect.

CDK5RAP2 has its state changed by AQP7 [PMID 11972053, 32406909]; AQP9 [PMID 11972053, 19341753, 32406909]; AS3MT [PMID 28537708, 32406909]; CTSL [PMID 23968587, 32406909]; GSTO1 [PMID 16930657, 32406909]; PNP [PMID 12928150, 19248796, 32406909]; SLCO1B1 [PMID 16479312, 32406909].
CDK5RAP2 is affected by (-)-epigallocatechin 3-gallate [PMID 22079256]; 17beta-estradiol [PMID 20660070]; 17beta-hydroxy-5alpha-androstan-3-one [PMID 18007998]; 2,3,7,8-tetrachlorodibenzodioxine [PMID 20106945, 21632981, 26238291, 34747641]; 2-methylcholine [PMID 21179406]; 2-palmitoylglycerol [PMID 37199045]; 4,4'-sulfonyldiphenol [PMID 31601247]; CGP 52608 [PMID 28238834]; Enterolactone [PMID 19167446]; FR900359 [PMID 37730182]; Resveratrol [PMID 19167446, 23557933, 25436977]; S-(1,2-dichlorovinyl)-L-cysteine [PMID 35811015]; acrolein [PMID 32699268]; alpha-pinene [PMID 32699268]; aristolochic acid A [PMID 33212167]; arsenite(3-) [PMID 32406909]; benzo[a]pyrene [PMID 20064835, 21632981, 26238291, 30157460]; beta-naphthoflavone [PMID 19737606]; bisphenol A [PMID 18007998, 28505145, 30816183, 31601247]; cadmium dichloride [PMID 26472689]; caffeine [PMID 35688186]; carbamazepine [PMID 25979313]; cobalt dichloride [PMID 22941251]; copper(II) sulfate [PMID 19549813]; coumestrol [PMID 19167446].
CDK5RAP2 is affected by cyclosporin A [PMID 20106945, 27989131]; hydrogen peroxide [PMID 21179406]; lead(0) [PMID 28903495]; methotrexate [PMID 24449571]; ozone [PMID 32699268]; paracetamol [PMID 22230336, 29067470, 33387578]; potassium chromate [PMID 22079256]; progesterone [PMID 20660070]; quercetin [PMID 21632981]; urethane [PMID 28818685]; valproic acid [PMID 23179753, 28001369]; volatile organic compound [PMID 32699268].
CDK5RAP2 is in a complex with G3BP1; RORA.